PRCD (Homo sapiens): relations recorded in Comparative Toxicogenomics Database

PRCD is affected by benzo[a]pyrene [PMID 27901495]; cisplatin [PMID 27392435]; iron dichloride [PMID 35984750]; nickel atom [PMID 25583101]; paracetamol [PMID 29067470]; triclosan [PMID 30510588]; valproic acid [PMID 29154799].